EMG1: innate immunity interactions
Curated in InnateDB. Organism: Homo sapiens.

- APP physically associates with EMG1 (physical association). protein array, PMID 21832049